RRP1: pathway-derived functional interactions
Reactome functional interaction network. Organism: Homo sapiens.

- RRP1 acts on [activation] BMS1, DCAF13, DDX47, DDX49, DDX52, DHX37, EMG1, FBL, FCF1, HEATR1, IMP3, IMP4, KRR1, MPHOSPH10, NOC4L, NOL11, NOL6, NOP14, NOP56, NOP58, PDCD11, PWP2, RCL1, RPS14, RPS2, RPS6, RPS7, RPS9, RRP36, RRP7A, RRP9, SNU13, TBL3, UTP11, UTP14A, UTP15, UTP18, UTP20, UTP25, UTP3, UTP4, UTP6, WDR3, WDR36, WDR43, WDR46, WDR75.
- RRP1 is functionally linked, without direction, to [same reaction] BOP1, EXOSC10, NOL12, RBM28, XRN2.